C4 Bacterial Volatiles Improve Plant Health
C4 Bacterial Volatiles Improve Plant Health. Bruno Henrique Silva Dias, et al. Pathogens. 2021 Jun;10(6):682. PMC8227687, F2

Part of butanoate metabolic pathway and genetic engineering for the high production of 2,3-butanediol and other derivatives including 1,3-butadiene and methyl ethyl ketone (MEK). Acetolactate synthase (ALS); lactate dehydrogenase (LDH); acetaldehyde dehydrogenase (ADH); α-acetolactate decarboxylase (ALDC); butanediol dehydrogenase (BDH); glycerol dehydrogenase (GDH); galactose permease (galP); fumarate reductase flavoprotein subunit (FrdA); the red X means mutation or deleted gene and red cross means overexpression. Blue bold letters indicate metabolic enzymes. The bold arrows indicate typical pathways and the dotted arrows represent modified pathways for industrial use.

Automatic matches of the figure's words to Mus musculus gene names (unchecked): Galp, oh, bd
